One subsystem of iECSF_1327, a genome-scale metabolic model of Escherichia coli SE15: 1 reaction and 1 gene.

- 2-Oxoglutarate + L-Tryptophan ⇌ L-Glutamate + Indolepyruvate C11H8NO3 in the cytosol. Tryptophan transaminase (EC 2.6.1.27), encoded by ECSF_3915.

Subsystem: Tryptophan metabolism